Organism: Homo sapiens

Steps in order:

1. H2SeO4 is converted to APSe by PAPSS1,2
Bifunctional 3'-phosphoadenosine 5'-phosphosulfate synthases 1 and 2 (PAPSS1,2) (Venkatachalam et al. 1998, Xu et al. 2000) are involved in transforming adenosine triphosphate (ATP) and selenic acid (H2SeO4) into adenylylselenate (APSe) and diphosphate via its ATP sulphurylase domain. This reaction is inferred from the event in rat (Yu et al. 1989).
Inputs: H2SeO4 + ATP
Outputs: APSe + PPi
Location: cytosol
Catalysed by: PAPSS1,2, selenate adenylyltransferase (ATP) activity
Where:
  H2SeO4 = selenate
  APSe = adenylyl selenate
  PAPSS1,2 = any of PAPSS1, PAPSS2
Evidence (PubMed): 2537056, 9668121, 10679223
Followed by: step 2

2. APSe is phosphorylated to PAPSe by PAPSS1,2
Bifunctional 3'-phosphoadenosine 5'-phosphosulfate synthases 1 and 2 (PAPSS1,2) (Venkatachalam et al. 1998, Xu et al. 2000) are involved in phosphorylating adenylylselenate (APSe) into 3'-phosphoadenylyl selenate (PAPSe) via its APS kinase domain. This reaction is inferred from the event in Penicillium chrysogenum involving APS kinase (Kaps) (Yu et al. 1989).
Inputs: APSe + ATP
Outputs: ADP + PAPSe
Location: cytosol
Catalysed by: PAPSS1,2, adenylylselenate kinase activity
Where:
  PAPSe = 3'-phosphoadenylyl selenate
Evidence (PubMed): 2537056, 9668121, 10679223
Followed by: step 3

3. PAPSe is reduced to SeO3(2-) by PAPSe reductase
A yet to be identified enzyme with 3'-phosphoadenylyl selenate reductase (PAPSeR) activity is involved in the reduction of 3'-phosphoadenylyl selenate (PAPSe) into selenite (SeO3(2-)) and adenosine 3',5'-bismonophosphate (PAP). This reaction is inferred from the event in yeast (Banszky et al. 2003).
Inputs: NADPH + PAPSe + H+
Outputs: SeO3(2-) + H2O + PAP + NADP+
Location: cytosol
Catalysed by: PAPSeR, 3'-phosphoadenylylselenate reductase activity
Where:
  SeO3(2-) = selenite(2-)
  PAP = adenosine 3',5'-bismonophosphate(4-)
Evidence (PubMed): 14723223
Followed by: step 7, step 4

4. SeO3(2-) combines with GSH to form GSSeSG and GSSG
Selenite (SeO3(2-)) and reduced glutathione (GSH) spontaneously react to form selenodiglutathione (GSSeSG) and glutathione disulfide (GSSG). This has been proposed to be the major form of entry of selenium compounds into metabolism. This reaction is inferred from the event in rat (Bjornstedt et al. 1992).
Inputs: SeO3(2-) + 4 GSH + 2 H+
Outputs: GSSG + 3 H2O + GSSeSG
Location: cytosol
Where:
  GSH = glutathionate(1-)
  GSSG = glutathione disulfide(2-)
  GSSeSG = selenodiglutathione(2-)
Evidence (PubMed): 1569062
Follows, from another pathway: GSSebGalNac is reduced and methylated to MeSebGalNac
Followed by: step 5

5. GSSeSG is reduced to GSSeH and GSH by GSR
Glutathione reductase (GSR) homodimer is involved in the reduction of selenodiglutathione (GSSeSG) into gluthathioselenol (GSSeH) and reduced glutathione (GSH). This reaction is inferred from the event in rat (Bjornstedt et al. 1992).
Inputs: NADPH + GSSeSG + H+
Outputs: GSSeH + GSH + NADP+
Location: cytosol
Catalysed by: 2xGSR-2:2xFAD, selenodiglutathione-disulfide reductase (NADPH) activity
Where:
  GSSeH = glutathioselenol
  2xGSR-2:2xFAD = complex of 2 GSR-2, 2 FAD(3-)
Evidence (PubMed): 1569062
Followed by: step 6, step 4
Leads on, in another pathway, to: GSSeH combines with bGalNAc derivative to form GSSebGalNac

6. GSSeH condenses with GSH to form H2Se and GSSG
Gluthathioselenol (GSSeH) and reduced glutathione (GSH) condense to form hydrogen selenide (H2Se) and glutathione disulfide (GSSG). This reaction is inferred from the event in rat (Bjornstedt et al. 1992).
Inputs: GSSeH + GSH
Outputs: GSSG + HSe(-)
Location: cytosol
Where:
  HSe(-) = selanide
Evidence (PubMed): 1569062
Follows, from another pathway: GSSebGalNac is reduced and methylated to MeSebGalNac
Leads on, in another pathway, to: H2Se is methylated to MeSeH by H2Se methyltransferase; SEPHS2 phosphorylates H2Se to form SELP

7. SeO3(2-) is reduced to H2Se by TXNRD1
Thioredoxin reductase 1 (TXNRD1) homodimer (Sun et al. 1999) is involved in the reduction of selenite (SeO3(2-)) into hydrogen selenide (H2Se). This reaction is inferred from the event in cow (Kumar et al. 1992).
Inputs: 3 NADPH + SeO3(2-) + 3 H+
Outputs: 3 H2O + HSe(-) + 3 NADP+
Location: cytosol
Catalysed by: 2xTXNRD1:2xFAD, selenite reductase (NADPH) activity
Where:
  2xTXNRD1:2xFAD = complex of 2 FAD(3-), 2 TXNRD1
Evidence (PubMed): 1321713, 10455115
Leads on, in another pathway, to: H2Se is methylated to MeSeH by H2Se methyltransferase; SEPHS2 phosphorylates H2Se to form SELP

Members (4): GSR, PAPSS1, PAPSS2, TXNRD1

Name of the pathway: Metabolism of ingested H2SeO4 and H2SeO3 into H2Se
Reactome R-HSA-2408550; GO: selenium compound metabolic process (GO:0001887)

Part of: Selenoamino acid metabolism

Ingested selenic acid (H2SeO4) and selenite (SeO3(2-)) are reduced to hydrogen selenide (H2Se) through a combination of actions involving bifunctional 3'-phosphoadenosine 5'-phosphosulfate synthase 1 and 2 (PAPSS1/2), PAPSe reductase (PAPSeR), and thioredoxin reductase 1 (TXNRD1).
Evidence (PubMed): 19406206